Organism: Salmonella agona (strain SL483)

Member: Glycerol-3-phosphate dehydrogenase [NAD(P)+], gene gpsA (SeAg_B3918), UniProt B5EXB5, EC 1.1.1.94
  dihydroxyacetone phosphate + NADH + H(+) => sn-glycerol 3-phosphate + NAD(+) [RHEA:11092]
  dihydroxyacetone phosphate + NADPH + H(+) => sn-glycerol 3-phosphate + NADP(+) [RHEA:11096]
  Location: Cytoplasm
  Evidence for the pathway: by sequence model

Pathway: glycerophospholipid metabolism (membrane lipid metabolism) in Salmonella agona (strain SL483).
